Gamma-glutamyltranspeptidase 1 (gene GGT1, UniProt P19440, HMDBP00730, locus 22q11.23); also called CD224 antigen, GGT 1, Gamma-glutamyltransferase 1, Gamma-glutamyltranspeptidase 1 heavy chain, Gamma-glutamyltranspeptidase 1 light chain, Glutathione hydrolase 1, Leukotriene-C4 hydrolase

Organism: Homo sapiens
Type: enzyme
EC: 3.4.19.13, 2.3.2.2, 3.4.19.14
Location: Membrane; Single-pass type II membrane protein
General function: Involved in gamma-glutamyltransferase activity
Specific function: Initiates extracellular glutathione (GSH) breakdown, provides cells with a local cysteine supply and contributes to maintain intracellular GSH level. It is part of the cell antioxidant defense mechanism. Catalyzes the transfer of the glutamyl moiety of glutathione to amino acids and dipeptide acceptors. Alternatively, glutathione can be hydrolyzed to give Cys-Gly and gamma glutamate. Isoform 3 seems to be inactive.
Domains: G_glu_transpept (PF01019)

Reactions
A (5-L-glutamyl)-peptide + an amino acid = a peptide + a 5-L-glutamyl amino acid (experimental data)
reaction R00494 (experimental data)
Leukotriene C(4) + Water = leukotriene D(4) + Glutamic acid (experimental data)
Glutathione + L-Amino acid = Cysteinylglycine + (5-L-Glutamyl)-L-amino acid (experimental data; R01262)
(5-L-Glutamyl)-peptide + Taurine = Peptide + 5-L-Glutamyl-taurine (experimental data; R01687)
Leukotriene C4 + Amino acid = Leukotriene D4 + 5-L-Glutamyl amino acid (experimental data; R03867)
R-S-Glutathione + Water = R-S-Cysteinylglycine + Glutamic acid (experimental data; R03916)
reaction R03970 (experimental data)
reaction R03971 (experimental data)
(5-L-Glutamyl)-peptide + Se-Methylselenocysteine = Peptide + Gamma-Glutamyl-Se-methylselenocysteine (experimental data; R04935)

Pathways
Acetaminophen  Action Pathway (SMP00710); Acetylsalicylic Acid Action Pathway (SMP00083); Antipyrine Action Pathway (SMP00692); Antrafenine Action Pathway (SMP00693); Arachidonic Acid Metabolism (SMP00075); Arachidonic acid metabolism (map00590); Bromfenac Action Pathway (SMP00102); Carprofen Action Pathway (SMP00694); Celecoxib Action Pathway (SMP00096); Cyanoamino acid metabolism (map00460); Diclofenac Action Pathway (SMP00093); Diflunisal Action Pathway (SMP00289); Etodolac Action Pathway (SMP00084); Etoricoxib Action Pathway (SMP00695); Fenoprofen Action Pathway (SMP00696); Flurbiprofen Action Pathway (SMP00697); Glutathione metabolism (map00480); Ibuprofen Action Pathway (SMP00086); Indomethacin Action Pathway (SMP00104); Ketoprofen Action Pathway (SMP00085); Ketorolac Action Pathway (SMP00098); Leukotriene C4 Synthesis Deficiency (SMP00353); Lornoxicam Action Pathway (SMP00700); Lumiracoxib Action Pathway (SMP00699); Magnesium salicylate Action Pathway (SMP00698); Mefenamic Acid Action Pathway (SMP00109); Meloxicam Action Pathway (SMP00106); Nabumetone Action Pathway (SMP00114); Naproxen Action Pathway (SMP00120); Nepafenac Action Pathway (SMP00702); Oxaprozin Action Pathway (SMP00113); Phenylbutazone Action Pathway (SMP00701); Piroxicam Action Pathway (SMP00077); Rofecoxib Action Pathway (SMP00087); Salicylate-sodium Action Pathway (SMP00708); Salicylic Acid Action Pathway (SMP00709); Salsalate Action Pathway (SMP00707); Selenocompound metabolism (map00450); Sulindac Action Pathway (SMP00094); Suprofen Action Pathway (SMP00101); Taurine and hypotaurine metabolism (map00430); Tenoxicam Action Pathway (SMP00706); Tiaprofenic Acid Action Pathway (SMP00705); Tolmetin Action Pathway (SMP00704); Trisalicylate-choline Action Pathway (SMP00703); Valdecoxib Action Pathway (SMP00116)

Associated metabolites
L-Glutamic acid; Cysteinylglycine; Glutathione (PMID 17316176, 17545509, 17569287, 17644279, 17291629); Gamma-Glutamyl-Se-methylselenocysteine; Se-Methylselenocysteine; Taurine; Leukotriene C4; Famotidine; Carbon dioxide; Water; Leukotriene D4; 5-L-Glutamyl-taurine; Leukotriene F4 (PMID 3001504); L-3-Cyanoalanine; gamma-Glutamyl-beta-cyanoalanine; Beta-Aminopropionitrile; gamma-Glutamyl-beta-aminopropiononitrile

Gene Ontology
Biological process: spermatogenesis; regulation of inflammatory response; xenobiotic metabolic process; cysteine biosynthetic process; glutathione biosynthetic process; leukotriene biosynthetic process; regulation of immune system process
Cellular component: integral to membrane; anchored to external side of plasma membrane
Function: catalytic activity; transferase activity, transferring acyl groups; transferase activity, transferring amino-acyl groups; gamma-glutamyltransferase activity; transferase activity
Molecular function: hydrolase activity; gamma-glutamyltransferase activity

References
PMID 19159218, PMID 19349973, PMID 15489334, PMID 10591208, PMID 15461802, PMID 15084671, PMID 2904146, PMID 2907498, PMID 2563599, PMID 2568315, PMID 1968061, PMID 1378736, PMID 7689219, PMID 2896486, PMID 10392451, PMID 19463, PMID 2900635, PMID 8095045, PMID 7759490, PMID 7673200, PMID 8827453